MNXR118251: 2-phenylethyl beta-primeverosidase

Reaction: 2-phenylethanol + a 6-O-(beta-D-xylopyranosyl)-beta-D-glucopyranose = 2-phenylethyl beta-primeveroside + H2O
Mass and charge balanced.
Compounds:
- 2-phenylethanol (MNXM2476; chebi:49000), C8H10O, charge 0, SMILES OCCC1=CC=CC=C1
- a 6-O-(beta-D-xylopyranosyl)-beta-D-glucopyranose (MNXM735231; chebi:16405), C11H20O10, charge 0, SMILES O[C@@H]1[C@@H](O)[C@H](O)O[C@H](CO[C@@H]2OC[C@@H](O)[C@H](O)[C@H]2O)[C@H]1O
- 2-phenylethyl beta-primeveroside (MNXM97653; chebi:136550), C19H28O10, charge 0, SMILES O[C@@H]1[C@@H](O)[C@H](OCCC2=CC=CC=C2)O[C@H](CO[C@@H]2OC[C@@H](O)[C@H](O)[C@H]2O)[C@H]1O
- H2O (WATER; mnx:WATER), H2O, charge 0, SMILES [H]O[H]
EC numbers: 3.2.1.149 (beta-primeverosidase)

The same reaction in each source database:
- MetaCyc RXN-13694 (2-phenylethyl beta-primeverosidase): 2-phenylethyl beta-primeveroside + H2O => 2-phenylethanol + primeverose
- ModelSEED rxn46204 (2-phenylethyl beta-primeverosidase): H2O + 2-phenylethyl 6-O-beta-D-xylopyranosyl-beta-D-glucopyranoside = 2-phenylethanol + beta-Primeverose
